Reaction: 2,4-dibromophenol + H2O2 = Acceptor + 2 H2O
Not balanced or not checked.
Compounds:
- 2,4-dibromophenol (MNXM34511; chebi:34238), C6H4Br2O, charge 0, SMILES OC1=C(Br)C=C(Br)C=C1
- H2O2 (MNXM732620; chebi:16240), H2O2, charge 0, SMILES [H]OO[H]
- Acceptor (MNXM8975; keggC:C00028)
- H2O (WATER; mnx:WATER), H2O, charge 0, SMILES [H]O[H]

The same reaction in each source database:
- SABIO-RK: H2O2 + 2,4-Dibromophenol = 2 H2O + Oxidized donor

Names: lignin peroxidase
EC numbers: 1.11.1.14 (lignin peroxidase)
Source identifiers: SABIO-RK 6967
MetaNetX MNXR133084
